Organism: Homo sapiens
Source: CORUM
Cell line: Sf9 cells
Purification: coimmunoprecipitation
Reference: PMID 25733868

Subunits (3):
- GNAS (GNAS complex locus): Guanine nucleotide-binding protein G(s) subunit alpha isoforms short
- GNB1 (G protein subunit beta 1): Guanine nucleotide-binding protein G(I)/G(S)/G(T) subunit beta-1
- GNG11 (G protein subunit gamma 11): Guanine nucleotide-binding protein G(I)/G(S)/G(O) subunit gamma-11

Complex: Heterotrimeric G protein complex (GNAS-L, GNB1, GNG11)
GNAS is alternatively spliced, the variant in this complex is GNAS-L.
Synonyms: GNAS-L-GNB1-GNG11 complex; G protein alpha-beta-gamma trimer; G-protein alpha(s)-L-beta1-gamma11 complex
Functions: heterotrimeric G-protein complex; signal transduction; regulation of G protein-coupled receptor signaling pathway
